hsa-miR-3976
Homo sapiens, miRTarBase

Content: experimentally tested microRNA to target interactions; genes are those of the organism named

Weak evidence from HITS-CLIP, PMID 19536157 (1):
- CYP1B1 (cytochrome P450 family 1 subfamily B member 1)

Weak evidence from HITS-CLIP, PMID 21572407 (3):
AHCYL2, RFK, ZNF264

Weak evidence from HITS-CLIP, PMID 23313552 (3):
- SLC6A8 (solute carrier family 6 member 8)
- TNFRSF10B (TNF receptor superfamily member 10b)
- TM4SF1 (transmembrane 4 L six family member 1)

Weak evidence from HITS-CLIP, PMID 23824327 (12):
- ANKRD36 (ankyrin repeat domain 36)
- CASTOR2 (cytosolic arginine sensor for mTORC1 subunit 2)
- CCND2 (cyclin D2)
- GTPBP1 (GTP binding protein 1)
- KLHL8 (kelch like family member 8)
- LMOD3 (leiomodin 3)
- MFSD6 (major facilitator superfamily domain containing 6)
- PGCKA1 (PDCD10 and GCKIII kinases associated 1)
- RBMS1 (RNA binding motif single stranded interacting protein 1)
- SPECC1 (sperm antigen with calponin homology and coiled-coil domains 1)
- TMEM170B (transmembrane protein 170B)
- VHL (von Hippel-Lindau tumor suppressor)

Weak evidence from HITS-CLIP, PMID 24906430 (1):
- CLIC6 (CLIC family member 6)

Weak evidence from HITS-CLIP, PMID 27418678 (3):
DRC8 NKAIN1 BASP1

Weak evidence from PAR-CLIP, PMID 20371350 (3):
CBX6, DLC1, FEM1C

Weak evidence from PAR-CLIP, PMID 21572407 (13):
ABI2, ARF3, BLOC1S6, EIF4A3, FBXO28, IRF2BP2, PPIL1, SAR1A, SKA2, SPIRE1, TRAF1, YY1, ZNF280B

Weak evidence from PAR-CLIP, PMID 22012620 (6):
PRR11, BCL7A, ZNF468, ZBTB37, LEFTY1, NR2E1

Weak evidence from PAR-CLIP, PMID 22100165 (2):
STS, TSPAN14

Weak evidence from PAR-CLIP, PMID 22291592 (2):
- TRIM73 (tripartite motif containing 73)
- TRIM74 (tripartite motif containing 74)

Weak evidence from PAR-CLIP, PMID 23446348 (13):
- SAMD12 (sterile alpha motif domain containing 12)
- ZNF347 (zinc finger protein 347)
- DBT (dihydrolipoamide branched chain transacylase E2)
- MAN1A2 (mannosidase alpha class 1A member 2)
- PLXDC2 (plexin domain containing 2)
- VHLL (VHL like)
- NDUFV3 (NADH:ubiquinone oxidoreductase subunit V3)
- MRPS10 (mitochondrial ribosomal protein S10)
- IFNAR1 (interferon alpha and beta receptor subunit 1)
- NPFFR1 (neuropeptide FF receptor 1)
- KHSRP (KH-type splicing regulatory protein)
- CACNG1 (calcium voltage-gated channel auxiliary subunit gamma 1)
- ZNF675 (zinc finger protein 675)

Weak evidence from PAR-CLIP, PMID 23592263 (12):
- HPCAL1 (hippocalcin like 1)
- SFXN1 (sideroflexin 1)
- DNAJB4 (DnaJ heat shock protein family (Hsp40) member B4)
- CCL16 (C-C motif chemokine ligand 16)
- COPA (coat protein complex I subunit alpha)
- PDE4DIP (phosphodiesterase 4D interacting protein)
- IVNS1ABP (influenza virus NS1A binding protein)
- WDR1 (WD repeat domain 1)
- SEPTIN8 (septin 8)
- AKT3 (AKT serine/threonine kinase 3)
- TMEM170A (transmembrane protein 170A)
- ELL2 (elongation factor for RNA polymerase II 2)

Weak evidence from PAR-CLIP, PMID 24398324 (4):
ZNF460, BCL9L, POLD3, PCSK9

Weak evidence from PAR-CLIP, PMID 26701625 (5):
ARPP19, HDGF, PHACTR4, SEPHS1, VPS26B

Weak evidence from PAR-CLIP, PMID 27292025 (3):
- ARSL (arylsulfatase L)
- ATOH8 (atonal bHLH transcription factor 8)
- GDF6 (growth differentiation factor 6)
